Organism: Homo sapiens
Assembly: Heterooctamer

Components:
- OIP5 (Protein Mis18-beta, UniProt O43482), 2 copies
- MIS18BP1 (Mis18-binding protein 1, UniProt Q6P0N0), 2 copies
- MIS18A (Protein Mis18-alpha, UniProt Q9NYP9), 4 copies

Reactome: R-HSA-606346
PDB structures: 7SFY
Evidence: physical interaction evidence used in manual assertion (ECO:0000353); emdb:EMD-50218
References: PMID 25202874, PMID 38951710

Complex: CENP-A recruiting complex
Complex Portal accession: CPX-3272
Also called: Mis18 complex

Orchestrates the deposition of CENP-A, the centromere-specific histone H3 variant which is required for recruitment and assembly of kinetochore proteins, mitotic progression and chromosome segregation. The redistribution of CENP-A nucleosomes between the two new DNA strands is necessary to maintain the epigenetic mark of the centromere and leads to the dilution of CENP-A nucleosomes. The Mis18 complex localizes to centromeres just prior to the pre-nucleosomal HJURP/CENP-A/H4 complex and is absolutely required for the CENP-A-specific chaperone, Holliday junction recognition protein (HJURP, Q8NCD3) to reach the centromeres. CDK phosphorylation of MISBP1 during G2 and mitosis, prior to the metaphase-to-anaphase transition, negatively regulates complex assembly. Plk1 phosphorylation activates Mis18 complex recruitment to the centromeres during G1.

Properties: The MIS18A/B heterotrimer is stabilised by the formation of a triple-helical bundle with a Mis18A/B well-conserved globular domain (Yippee/MeDiY) heterodimer and Mis18AYippee monomer arranged as a linear array. Two such Mis18A/B heterotrimers assemble as a hetero-hexamer via the homodimerisation of the Mis18AYippee domains.

Gene Ontology: CENP-A containing chromatin assembly (GO:0034080); CENP-A recruiting complex (GO:0098654); chromosome, centromeric region (GO:0000775)